Reaction: 4-deoxy-alpha-L-erythro-hex-4-enopyranuronate-beta-D-mannuronate = ALGINATE
Not balanced or not checked.
Compounds:
- 4-deoxy-alpha-L-erythro-hex-4-enopyranuronate-beta-D-mannuronate (MNXM148656; metacycM:CPD-17708), C12H14O12, charge -2, SMILES O=C([O-])C1=C[C@H](O)[C@H](O)[C@H](O[C@H]2[C@H](O)[C@H](O)[C@H](O)O[C@@H]2C(=O)[O-])O1
- ALGINATE (MNXM491175; seedM:cpd22251), C30H35O31*2, charge -5, SMILES [*]O[C@@H]1O[C@@H](C(=O)[O-])[C@@H](O[C@@H]2O[C@H](C(=O)[O-])[C@@H](O[C@@H]3O[C@@H](C(=O)[O-])[C@@H](O[C@@H]4O[C@H](C(=O)[O-])[C@@H](O[C@@H]5O[C@@H](C(=O)[O-])[C@@H](O[*])[C@H](O)[C@@H]5O)[C@H](O)[C@@H]4O)[C@H](O)[C@@H]3O)[C@H](O)[C@@H]2O)[C@H](O)[C@@H]1O

The same reaction in each source database:
- ModelSEED: ALGINATE = 4-deoxy-alpha-L-erythro-hex-4-enopyranuronate-beta-D-mannuronate

Names: mannuronate-specific alginate lyase
EC numbers: 4.2.2.3 (mannuronate-specific alginate lyase)
Source identifiers: ModelSEED rxn45982
MetaNetX MNXR186622
